Organism: Homo sapiens

Regulation collected from pathway and interaction resources:
1. Signalling regulators without a cited paper, each activates [this gene product]: INSL5 [Wang]
2. FOXP3 (Forkhead box protein P3) regulates transcription of [this gene product] [HTRIdb; PMID 20554955]
3. NR3C1 (Glucocorticoid receptor) induces transcription of [this gene product] [DoRothEA-A, HTRI, HTRIdb, TRRUST, DoRothEA confidence A; PMID 15149733]
4. PGR (Progesterone receptor) induces transcription of [this gene product] [DoRothEA-A, HTRI, HTRIdb, TRRUST, DoRothEA confidence A; PMID 15149733]

Intercellular roles and location: extracellular, ligand, secreted

Target: RLN1
Identifier: P04808
Protein name: Prorelaxin H1